MNXR185056: reaction in the MetaNetX namespace

Reaction: 5'-Hydroxycotinine (MNXM10273) + Flavin (MNXM729101) + H2O (WATER) = Reduced flavin (MNXM728242) + O2 (MNXM735438) + (-)-cotinine (MNXM737419)
Not balanced or not checked.
Compounds:
- 5'-Hydroxycotinine (MNXM10273; chebi:173530), C10H12N2O2, charge 0, SMILES CN1C(=O)CC[C@@]1(O)C1=CC=CN=C1
- Flavin (MNXM729101; seedM:cpd11630), C12H9N4O2*, charge 0, SMILES [*]N1C2=CC(C)=C(C)C=C2N=C2C(=O)NC(=O)N=C21
- H2O (WATER; mnx:WATER), H2O, charge 0, SMILES [H]O[H]
- Reduced flavin (MNXM728242; seedM:cpd21035), C12H11N4O2*, charge 0, SMILES [*]N1C2=CC(C)=C(C)C=C2NC2C(=O)NC(=O)N=C21
- O2 (MNXM735438; chebi:15379), O2, charge 0, SMILES O=O
- (-)-cotinine (MNXM737419; chebi:68641), C10H12N2O, charge 0, SMILES CN1C(=O)CC[C@H]1C1=CN=CC=C1

The same reaction in each source database:
- ModelSEED rxn43273: O2 + Reduced flavin + cotinine = H2O + H+ + Flavin + 5'-hydroxycotinine
